OptFlux repository model iCyn731: Amino sugar and nucleotide sugar metabolism
Organism: an organism that the file does not name
17 reactions and 13 genes.
The model file names no subsystems; reactions are grouped by the subsystem or pathway that their identifiers have in BiGG, VMH, KEGG or MetaCyc, so a group may be only a fragment of its pathway.

1. D-Glucosamine 1-phosphate 1,6-phosphomutase (rxn01485), EC 5.4.2.10
   D-Glucosamine1-phosphate <-> D-Glucosamine phosphate  (cytosol)
   Genes: Cyan7425_1371

2. D-Glucosamine-6-phosphate ketol-isomerase(deaminating) (rxn00552), EC 3.5.99.6
   H2O + D-Glucosamine phosphate -> NH3 + D-fructose-6-phosphate  (cytosol)
   Genes: Cyan7425_4894

3. Acetyl-CoA:D-glucosamine-1-phosphate N-acetyltransferase (rxn03638), EC 2.3.1.157
   D-Glucosamine1-phosphate + Acetyl-CoA -> H+ + N-Acetyl-D-glucosamine1-phosphate + CoA  (cytosol)
   Genes: Cyan7425_2448

4. UTP:N-acetyl-alpha-D-glucosamine-1-phosphate uridylyltransferase (rxn00293), EC 2.7.7.23
   H+ + UTP + N-Acetyl-D-glucosamine1-phosphate -> PPi + UDP-N-acetylglucosamine  (cytosol)
   Genes: Cyan7425_2448

5. UDP-N-acetyl-D-glucosamine 2-epimerase (rxn00292), EC 5.1.3.14
   H2O + UDP-N-acetylglucosamine <-> H+ + UDP + N-Acetyl-D-mannosamine  (cytosol)
   Genes: Cyan7425_1542

6. N-Acetylneuraminate pyruvate-lyase (pyruvate-phosphorylating) (rxn01316), EC 2.5.1.56
   H2O + N-Acetyl-D-mannosamine + Phosphoenolpyruvate -> H+ + Phosphate + Neu5Ac  (cytosol)
   Genes: Cyan7425_4942

7. CTP:N-acylneuraminate cytidylyltransferase (rxn00827), EC 2.7.7.43
   CTP + Neu5Ac -> PPi + CMP-N-acetylneuraminate  (cytosol)
   Genes: Cyan7425_4941

8. ATP:N-acyl-D-mannosamine 6-phosphotransferase (rxn01951), EC 2.7.1.60
   ATP + N-Acetyl-D-mannosamine -> ADP + N-Acetylmannosamine 6-phosphate  (cytosol)
   Genes: Cyan7425_2550

9. N-Acetyl-D-glucosamine 6-phosphate 2-epimerase (rxn01506), EC 5.1.3.9
   N-Acetylmannosamine 6-phosphate -> N-Acetyl-D-glucosamine 6-phosphate  (cytosol)
   Genes: Cyan7425_1322

10. N-Acetyl-D-glucosamine-6-phosphate amidohydrolase (rxn01484), EC 3.5.1.25
   H2O + N-Acetyl-D-glucosamine 6-phosphate -> D-Glucosamine phosphate + Acetate  (cytosol)
   Genes: Cyan7425_4290

11. UDP-N-acetyl-D-glucosamine 2-epimerase (rxn00297), EC 5.1.3.14
   UDP-N-acetylglucosamine <-> UDP-N-acetyl-D-mannosamine  (cytosol)
   Genes: Cyan7425_1542

12. N-acetyl-D-mannosamine N-acetylmannosaminohydrolase (rxn01953), EC 5.1.3.14
   H2O + UDP-N-acetyl-D-mannosamine -> UDP + N-Acetyl-D-mannosamine  (cytosol)
   Genes: Cyan7425_1542

13. Phosphoenolpyruvate:UDP-N-acetyl-D-glucosamine (rxn00461), EC 2.5.1.7
   UDP-N-acetylglucosamine + Phosphoenolpyruvate -> Phosphate + UDP-N-acetylglucosamine enolpyruvate  (cytosol)
   Genes: Cyan7425_2559

14. UDP-N-acetylmuramate:NADP+ oxidoreductase (rxn02284), EC 1.1.1.158
   NADH + H+ + UDP-N-acetylglucosamine enolpyruvate -> NAD + UDP-MurNAc  (cytosol)
   Genes: Cyan7425_0898

15. UDP-N-acetylmuramate:NADP+ oxidoreductase (rxn02285), EC 1.1.1.158
   H+ + NADPH + UDP-N-acetylglucosamine enolpyruvate -> NADP + UDP-MurNAc  (cytosol)
   Genes: Cyan7425_0898

16. UDP-6-sulfo-6-deoxyglucose sulfohydrolase (rxn04027), EC 3.13.1.1
   H+ + UDP-glucose + Sulfite <-> H2O + UDP-6-sulfoquinovose  (cytosol)
   Genes: Cyan7425_3915

17. Hexosaminidase (rxn00016), EC 3.2.1.52
   H2O + Chitobiose -> 2 N-Acetyl-D-glucosamine  (cytosol)
   Genes: Cyan7425_0839